thiL to tsaD operon
Bacillus subtilis 168, SubtiWiki

Genes in order:
1. thiL (BSU_05900): thiamine-monophosphate kinase
2. tsaE (BSU_05910): protein kinase involved in tRNA modification
3. tsaB (BSU_05920): tRNA modification enzyme
4. ydiD
5. tsaD (BSU_05940): tRNA modification enzyme
